sonvuterkib
Type: synthetic organic

Targets:
1. mitogen-activated protein kinase 1 [MAPK1] (inhibitor, inhibition; pIC50 9.3; human)
2. mitogen-activated protein kinase 3 [MAPK3] (inhibitor, inhibition; pIC50 8.9; human)